OTX2-AS1 (Homo sapiens): relations recorded in Comparative Toxicogenomics Database
This database curates links between chemicals and genes. Its gene-to-gene pairs are inferred by rule, often only because both genes are linked to the same chemical, so the cited papers may not show a direct effect.

OTX2-AS1 has its expression controlled by NOG [PMID 27188386].
OTX2-AS1 is affected by aflatoxin B1 [PMID 27153756, 30157460]; dorsomorphin [PMID 27188386]; formaldehyde [PMID 27905399]; methylmercury chloride [PMID 28001369]; valproic acid [PMID 23179753, 24383497, 26272509, 27188386].